Organism: Zygosaccharomyces rouxii (Yeast) (Saccharomyces rouxii)

Sub-pathway: L-leucine from 3-methyl-2-oxobutanoate
Step 3 of 4: 3-isopropylmalate dehydrogenase, gene LEU2 (ZYRO0E04796g), UniProt Q96WI0, EC 1.1.1.85
  (2R,3S)-3-isopropylmalate + NAD(+) = 4-methyl-2-oxopentanoate + CO2 + NADH [RHEA:32271]
  Cofactors: Mg(2+), Mn(2+)
  Location: Cytoplasm

Pathway: L-leucine biosynthesis (amino-acid biosynthesis) in Zygosaccharomyces rouxii (Yeast) (Saccharomyces rouxii).
